Left side:
- CO2 [carbon dioxide] (outside): CHEBI:16526; formula CO2, charge 0; SMILES O=C=O
Right side:
- CO2 [carbon dioxide] (inside): CHEBI:16526; formula CO2, charge 0; SMILES O=C=O
Reaction SMILES (left to right): O=C=O>>O=C=O
Status: approved, transport across a membrane, chemically balanced.

Enzymes curated in Swiss-Prot (40 proteins, 15 organisms):
- Homo sapiens (Human): AQP1, Aquaporin-1 (P29972; curator inference; PMID:17012249, PMID:19273840); RHAG, Ammonium transporter Rh type A (Q02094; experimental; PMID:17712059, PMID:19273840, PMID:24077989); AQP6, Aquaporin-6 (Q13520; by similarity); RHBG, Ammonium transporter Rh type B (Q9H310; physiological direction left-to-right; experimental; PMID:24077989); RHCG, Ammonium transporter Rh type C (Q9UBD6; physiological direction left-to-right; experimental; PMID:24077989)
- Laccaria bicolor (Bicoloured deceiver) (Laccaria laccata var. bicolor): AQP1, Aquaporin-1 (I1Z8E5; experimental; PMID:25857333); AQP3, Aquaporin-3 (I1Z8E6; experimental; PMID:25857333)
- Bos taurus (Bovine): AQP1, Aquaporin-1 (P47865; by similarity); RHCG, Ammonium transporter Rh type C (Q2T9S6; physiological direction left-to-right; by similarity); RHBG, Ammonium transporter Rh type B (Q95M77; physiological direction left-to-right; by similarity); RHAG, Ammonium transporter Rh type A (Q9GKN7; by similarity)
- Canis lupus familiaris (Dog) (Canis familiaris): RHCG, Ammonium transporter Rh type C (Q3BCQ4; physiological direction left-to-right; by similarity); RHAG, Ammonium transporter Rh type A (Q3BCQ5; by similarity); RHBG, Ammonium transporter Rh type B (Q4VUI0; physiological direction left-to-right; by similarity); AQP1, Aquaporin-1 (Q9N2J4; by similarity)
- Gorilla gorilla gorilla (Western lowland gorilla): RHBG, Ammonium transporter Rh type B (Q8WMW2; physiological direction left-to-right; by similarity)
- Macaca mulatta (Rhesus macaque): RHCG, Ammonium transporter Rh type C (Q20CR3; physiological direction left-to-right; by similarity); RHBG, Ammonium transporter Rh type B (Q8WNQ6; physiological direction left-to-right; by similarity)
- Mus musculus (Mouse): Aqp1, Aquaporin-1 (Q02013; by similarity); Rhbg, Ammonium transporter Rh type B (Q8BUX5; physiological direction left-to-right; by similarity); Aqp6, Aquaporin-6 (Q8C4A0; by similarity); Rhag, Ammonium transporter Rh type A (Q9QUT0; by similarity); Rhcg, Ammonium transporter Rh type C (Q9QXP0; physiological direction left-to-right; by similarity)
- Oryctolagus cuniculus (Rabbit): RHCG, Ammonium transporter Rh type C (Q95JD3; physiological direction left-to-right; by similarity); RHBG, Ammonium transporter Rh type B (Q95JD4; physiological direction left-to-right; by similarity)
- Ovis aries (Sheep): AQP1, Aquaporin-1 (P56401; by similarity)
- Pan troglodytes (Chimpanzee): RHCG, Ammonium transporter Rh type C (Q3BCQ7; physiological direction left-to-right; by similarity); RHBG, Ammonium transporter Rh type B (Q95M74; physiological direction left-to-right; by similarity)
- Papio hamadryas (Hamadryas baboon): RHBG, Ammonium transporter Rh type B (Q8WNQ5; physiological direction left-to-right; by similarity)
- Pongo abelii (Sumatran orangutan) (Pongo pygmaeus abelii): RHCG, Ammonium transporter Rh type C (Q5NVA3; physiological direction left-to-right; by similarity); AQP1, Aquaporin-1 (Q5R819; by similarity)
- Pongo pygmaeus (Bornean orangutan): RHBG, Ammonium transporter Rh type B (Q8WMW0; physiological direction left-to-right; by similarity)
- Rattus norvegicus (Rat): Aqp1, Aquaporin-1 (P29975; by similarity); Rhbg, Ammonium transporter Rh type B (Q68FT6; physiological direction left-to-right; by similarity); Rhag, Ammonium transporter Rh type A (Q7TNK7; by similarity); Rhcg, Ammonium transporter Rh type C (Q7TNN9; physiological direction left-to-right; by similarity); Aqp6, Aquaporin-6 (Q9WTY0; curator inference; PMID:23485707)
- Sus scrofa (Pig): RHCG, Ammonium transporter Rh type C (Q19KI0; physiological direction left-to-right; by similarity); AQP1, Aquaporin-1 (Q6PQZ1; by similarity); RHBG, Ammonium transporter Rh type B (Q95M75; physiological direction left-to-right; by similarity)

Literature: PMID:24077989, PMID:25857333, PMID:9837877

These participants make up RHEA:74891: CO2(out) = CO2(in)
Cross-references: Reactome R-HSA-1237042.4; Reactome R-HSA-1237069.4; Reactome R-HSA-1247645.3; Reactome R-HSA-1247649.3; MetaCyc TRANS-RXN0-545
